densipoloyl-CoA (cpd34411) in ModelSEED biochemistry

formula C39H62N7O18P3S, charge -4, mass 1041.936; SMILES CC/C=C\CC[C@@H](O)C/C=C\CCCCCCCC(=O)SCCNC(=O)CCNC(=O)[C@H](O)C(C)(C)COP(=O)([O-])OP(=O)([O-])OC[C@H]1O[C@@H](n2cnc3c(N)ncnc32)[C@H](O)[C@@H]1OP(=O)([O-])[O-]; InChIKey QEBZGOIPMJEISG-APEVUUACSA-J

MetaCyc CPD-15365

Consumed in:
- H+ + Malonyl-CoA + densipoloyl-CoA <=> CoA + CO2 + 3-oxo-(11Z,17Z)-14R-hydroxy-icosa-11,17-dienoyl-CoA (rxn45422)
- H+ + RH + densipoloyl-CoA <=> CoA + CPD-17397 (rxn46267)